Lck: innate immunity interactions
Curated in InnateDB. Organism: Mus musculus.

Csf3r physically interacts with Lck (physical interaction). far western blotting, PMID 9790917
Cyld physically interacts with Lck (physical interaction). coimmunoprecipitation, thymocyte, PMID 16501569
FASLG interacts with Lck (physical association). pull down, lymphocyte, chronic myeloid leukemia cell line, PMID 11741599
Lck interacts with Pik3r1 (physical association). affinity chromatography technology, PMID 9115297; coimmunoprecipitation, natural killer cell, spleen, PMID 24036998
Lck interacts with Tnfrsf9 (physical association). coimmunoprecipitation, natural killer cell, spleen, PMID 24036998
Pik3cg physically interacts with Lck (physical interaction). coimmunoprecipitation, T cell, spleen, lymph node, PMID 17998387
Zap70 physically interacts with Lck (physical interaction). coimmunoprecipitation, thymocyte, PMID 16501569